Trehalose in an organism that the file does not name
Subsystem of OptFlux repository model iBif452, a genome-scale metabolic model of an organism that the file does not name. It holds 1 reaction and 1 gene.

1. maltose alpha-D-glucosyltransferase/ alpha-amylase
   Maltose_C12H22O11 ⇌ Trehalose_C12H22O11  (cytosol)
   Genes: BIFADO_02485